Disease: Ullrich disease
KEGG disease H01778
Also called: Ullrich congenital muscular dystrophy
Category: Nervous system disease; Musculoskeletal disease

Ullrich disease or Ullrich congenital muscular dystrophy (UCMD) is a severe congenital disorder characterized clinically by generalized muscle weakness, contractures of the proximal joints and hyperextensibility of the distal joints and begins from birth or early infancy. Mutations in the three collagen VI genes COL6A1, COL6A2 and COL6A3 cause Ullrich disease.

[Genes]
(UCMD1A) COL6A1 (collagen type VI alpha 1 chain)
(UCMD1B) COL6A2 (collagen type VI alpha 2 chain)
(UCMD1C) COL6A3 (collagen type VI alpha 3 chain)
(UCMD2) COL12A1 (collagen type XII alpha 1 chain)

[Pathways]
PI3K-Akt signaling pathway (hsa04151)
Integrin signaling (hsa04518)
Focal adhesion (hsa04510)
ECM-receptor interaction (hsa04512)

[Networks]
Integrin signaling (nt06548)

[Parent group]
Collagen VI myopathy
Congenital muscular dystrophies (CMD/MDC)

[Classification]
Human diseases in ICD-11 classification > 08 Diseases of the nervous system > Diseases of neuromuscular junction or muscle > Primary disorders of muscles > 8C70  Muscular dystrophy
Pathway-based classification of diseases > Cellular processes > nt06548  Integrin signaling

[Comment]
See also H01341 Collagen VI myopathy.

[Cross-references]
ICD-11: 8C70.6
MeSH: C537521
OMIM: 254090 620727 620728 616470

[References]
Nalini A et al. Ullrich congenital muscular dystrophy: report of nine cases from India. Neurol India 57:41-5 (2009) doi:10.4103/0028-3886.48820
Pan TC et al. New molecular mechanism for Ullrich congenital muscular dystrophy: a heterozygous in-frame deletion in the COL6A1 gene causes a severe phenotype. Am J Hum Genet 73:355-69 (2003) PMID:12840783 [UCMD1A]
Camacho Vanegas O et al. Ullrich scleroatonic muscular dystrophy is caused by recessive mutations in collagen type VI. Proc Natl Acad Sci U S A 98:7516-21 (2001) PMID:11381124 [UCMD1B]
Demir E et al. Mutations in COL6A3 cause severe and mild phenotypes of Ullrich congenital muscular dystrophy. Am J Hum Genet 70:1446-58 (2002) PMID:11992252 [UCMD1C]
Zou Y et al. Recessive and dominant mutations in COL12A1 cause a novel EDS/myopathy overlap syndrome in humans and mice. Hum Mol Genet 23:2339-52 (2014) PMID:24334604 [UCMD2]
